Curated chemical-gene interactions, Comparative Toxicogenomics Database
Organism: Bos taurus

The compound results in increased expression of protein:
- GCLM, HMOX1, NQO1 (PMID 26827822)
- HSP90B1, HSPA5 (PMID 20071421)
- MT1A, MT2A (PMID 33268680)

The compound results in increased expression of mRNA:
- MT1E, MT2A (PMID 26827822)
- SLC39A14, SLC39A8 (PMID 39098044)
- MT1A (PMID 33268680)
- TXNRD1 (PMID 15521073)

The compound results in decreased activity of protein:
- ALAD (PMID 22760988)

The compound results in decreased expression of mRNA:
- SLC11A2 (PMID 39098044)

Interactions in context:
- Dithiothreitol inhibits the reaction [the compound results in decreased activity of ALAD protein] (PMID 22760988)
- the compound promotes the reaction [NFE2L2 protein binds to GCLM promoter] (PMID 26827822)
- NFE2L2 protein promotes the reaction [the compound results in increased expression of GCLM protein] (PMID 26827822)
- NFE2L2 protein promotes the reaction [the compound results in increased expression of HMOX1 protein] (PMID 26827822)
- [the compound results in increased abundance of Cadmium] which results in increased expression of and results in increased phosphorylation of JUN protein (PMID 34822840)
- KEAP1 protein inhibits the reaction [the compound results in increased expression of MT1E mRNA] (PMID 26827822)
- [the compound results in increased abundance of Cadmium] which results in increased phosphorylation of MAPK8 protein (PMID 34822840)
- manganese chloride inhibits the reaction [the compound results in increased expression of MT1A mRNA] (PMID 39098044)
- the compound promotes the reaction [NFE2L2 protein binds to MT2A promoter] (PMID 26827822)
- manganese chloride inhibits the reaction [the compound results in increased expression of MT2A mRNA] (PMID 39098044)
- NFE2L2 protein promotes the reaction [the compound results in increased expression of MT2A mRNA] (PMID 26827822)
- the compound results in increased expression of and affects the localization of and results in increased activity of NFE2L2 protein (PMID 26827822)
- NFE2L2 protein promotes the reaction [the compound results in increased expression of NQO1 protein] (PMID 26827822)
- [the compound results in increased abundance of Cadmium] which results in increased phosphorylation of NFKBIA protein (PMID 34822840)
- [the compound results in increased abundance of Cadmium] which affects the localization of RELA protein (PMID 34822840)
- pyrazolanthrone inhibits the reaction [[the compound results in increased abundance of Cadmium] which affects the localization of RELA protein] (PMID 34822840)
- RELA protein affects the reaction [[the compound results in increased abundance of Cadmium] which results in increased expression of SLC39A8 mRNA] (PMID 34822840)
- [the compound results in increased abundance of Cadmium] which results in decreased expression of SLC39A10 mRNA (PMID 34822840)
- [the compound results in increased abundance of Cadmium] which results in increased expression of SLC39A14 mRNA (PMID 34822840)
- [the compound results in increased abundance of Cadmium] which results in decreased expression of SLC39A2 mRNA (PMID 34822840)
- [the compound results in increased abundance of Cadmium] which results in decreased expression of SLC39A6 mRNA (PMID 34822840)
- [the compound results in increased abundance of Cadmium] which results in increased expression of SLC39A8 mRNA (PMID 34822840)
- pyrazolanthrone inhibits the reaction [[the compound results in increased abundance of Cadmium] which results in increased expression of SLC39A8 mRNA] (PMID 34822840)

Effects on cell and tissue processes:
- [the compound results in increased abundance of Cadmium] which results in decreased cellular metabolic process, in Aorta, Endothelial Cells, Cells, Cultured (PMID 34822840)
- the compound results in increased positive regulation of cell death, in Aorta, Endothelial Cells, Cells, Cultured (PMID 26827822)
- KEAP1 protein promotes the reaction [the compound results in increased positive regulation of cell death], in Aorta, Endothelial Cells, Cells, Cultured (PMID 26827822)
- NFE2L2 protein inhibits the reaction [the compound results in increased positive regulation of cell death], in Aorta, Endothelial Cells, Cells, Cultured (PMID 26827822)
- [the compound results in increased abundance of Cadmium] which affects protein import into nucleus, in Aorta, Endothelial Cells, Cells, Cultured (PMID 34822840)
- [[the compound results in increased abundance of Cadmium] which affects protein import into nucleus] which results in increased import of RELA protein, in Aorta, Endothelial Cells, Cells, Cultured (PMID 34822840)
- pyrazolanthrone inhibits the reaction [[[the compound results in increased abundance of Cadmium] which affects protein import into nucleus] which results in increased import of RELA protein], in Aorta, Endothelial Cells, Cells, Cultured (PMID 34822840)

Compound: Cadmium Chloride (MeSH D019256)
